# References for The ATP-driven Rotary Archaellum (ARA) Family (TC 9.B.461)

Jarrell, K.F., S.V. Albers, and J.N.S. Machado. (2021). A comprehensive history of motility and Archaellation in Archaea. FEMS Microbes 2: xtab002.
Nuno de Sousa Machado, J., S.V. Albers, and B. Daum. (2022). Towards Elucidating the Rotary Mechanism of the Archaellum Machinery. Front Microbiol 13: 848597.